Text mining of the figure suggests these Homo sapiens genes: JAK2, STAT3, ACAT2, MTOR, PYCR1, DDX17, ALDOA, NLRP3, SMAD3

Caption: Cross-regulation between lactylation and the tumor microenvironment. Tumor metabolic reprogramming (Warburg effect) drives lactate accumulation, promoting lactylation modifications (e.g., H3K18la). Lactylation enhances cholesterol synthesis, the PI3K/AKT/mTOR pathway, and liver CSC stemness maintenance through epigenetic regulation (e.g., activating ACAT2, PYCR1). Concurrently, lactylation modifications (e.g., MOESIN K72la, RIG-I K188la) remodel the immune microenvironment, inducing M2 polarization of TAMs, enhanced Treg functionality, and T cell exhaustion. This establishes a “lactylation-metabolism-immunosuppression” feedforward loop, promoting tumor immune escape
Paper: Lactylation as a cross-regulatory node in tumor metabolism and epigenetics: insights and therapeutic implications. Zhuangwei Lv, et al. Front Immunol. 2025;16(NA). PMC12507567, F3
Pathway figure: Cross-regulation between lactylation and the tumor microenvironment
